MNXR177158: RXN-8295.c

Reaction: 1-(9Z,12Z-octadecadienoyl)-2-hexadecanoyl-3-beta-D-galactosyl-sn-glycerol (MNXM7974) = 1-(9Z,12Z,15Z-octadecatrienoyl)-2-hexadecanoyl-3-beta-D-galactosyl-sn-glycerol (MNXM9567)
Not balanced or not checked.
Compounds:
- 1-(9Z,12Z-octadecadienoyl)-2-hexadecanoyl-3-beta-D-galactosyl-sn-glycerol (MNXM7974; slm:000500531), C43H78O10, charge 0, SMILES CCCCC/C=C\C/C=C\CCCCCCCC(=O)OC[C@H](CO[C@@H]1O[C@H](CO)[C@H](O)[C@H](O)[C@H]1O)OC(=O)CCCCCCCCCCCCCCC
- 1-(9Z,12Z,15Z-octadecatrienoyl)-2-hexadecanoyl-3-beta-D-galactosyl-sn-glycerol (MNXM9567; slm:000500541), C43H76O10, charge 0, SMILES CC/C=C\C/C=C\C/C=C\CCCCCCCC(=O)OC[C@H](CO[C@@H]1O[C@H](CO)[C@H](O)[C@H](O)[C@H]1O)OC(=O)CCCCCCCCCCCCCCC
EC numbers: 1.14.99.-

The same reaction in each source database:
- ModelSEED rxn24763 (RXN-8295.c): 1-(9Z,12Z-octadecadienoyl)-2-hexadecanoyl-3-O-beta-D-galactosyl-sn-glycerol = 2 H+ + 1-(9Z,12Z,15Z-octadecatrienoyl)-2-hexadecanoyl-3-O-beta-D-galactosyl-sn-glycerol
- ModelSEED rxn24764 (RXN-8295.d): 1-(9Z,12Z-octadecadienoyl)-2-hexadecanoyl-3-O-beta-D-galactosyl-sn-glycerol = 2 H+ + 1-(9Z,12Z,15Z-octadecatrienoyl)-2-hexadecanoyl-3-O-beta-D-galactosyl-sn-glycerol
- ModelSEED rxn32829 (RXN-8295; rxn1329_r): 1-(9Z,12Z-octadecadienoyl)-2-hexadecanoyl-3-O-beta-D-galactosyl-sn-glycerol = 2 H+ + 1-(9Z,12Z,15Z-octadecatrienoyl)-2-hexadecanoyl-3-O-beta-D-galactosyl-sn-glycerol
